Organism: Mus musculus

Receptors in cell-cell communication lists:
Lingo1 (Leucine-rich repeat and immunoglobulin-like domain-containing nogo receptor-interacting protein 1): listed by OmniPath ligrecextra; stimulation; PMID 14966521, 15694321
Ngfr (Tumor necrosis factor receptor superfamily member 16): listed by OmniPath ligrecextra; PMID 32196115
Rtn4r (Reticulon-4 receptor): listed by OmniPath ligrecextra; PMID 12068310
Rtn4rl1 (Reticulon-4 receptor-like 1): listed by OmniPath ligrecextra; PMID 12068310
Tnfrsf1b (Tumor necrosis factor receptor superfamily member 1B): listed by OmniPath ligrecextra; stimulation; PMID 14966521

Ligand: G3XA53